# PHEX
Organism: Homo sapiens
Protein name: Phosphate-regulating neutral endopeptidase PHEX

Ligands in cell-cell communication lists:
1. MEPE (Matrix extracellular phosphoglycoprotein): listed by Baccin 2019 (via LIANA), CellTalkDB, Cellinker (via LIANA), ConnectomeDB2025, LIANA consensus, LRdb, OmniPath ligrecextra, Ramilowski 2015, connectomeDB2020, iTALK; secreted ligand; literature supported; PMID 15664000
2. FGF23 (Fibroblast growth factor 23): listed by Baccin 2019 (via LIANA), CellTalkDB, Cellinker (via LIANA), EMBRACE (via LIANA), LIANA consensus, LRdb, OmniPath ligrecextra, Ramilowski 2015, iTALK; literature supported; inhibition; growth factor; PMID 11409890
3. DMP1 (Dentin matrix acidic phosphoprotein 1): listed by CellTalkDB, LIANA consensus; PMID 22339660